tetrachlorophenol,NADPH:oxygen oxidoreductase (hydroxylating)
KEGG reaction R07191

[Equation]
2,3,5,6-Tetrachlorophenol + NADPH + H+ + Oxygen <=> Tetrachlorohydroquinone + NADP+ + H2O

[Compounds]
- H2O (C00001, H2O)
- NADPH (C00005, C21H30N7O17P3)
- NADP+ (C00006, C21H29N7O17P3)
- Oxygen (C00007, O2)
- H+ (C00080, H)
- Tetrachlorohydroquinone (C03434, C6H2Cl4O2)
- 2,3,5,6-Tetrachlorophenol (C15505, C6H2Cl4O)

[Substrate-product pairs]
- NADPH / NADP+ (RC00001)
- Tetrachlorohydroquinone / 2,3,5,6-Tetrachlorophenol (RC00236)

[Enzymes]
- pentachlorophenol monooxygenase (EC 1.14.13.50)

[Cross-references]
- RHEA: 11443
